Chlorophyll biosynthesis in Prochlorococcus marinus (strain MIT 9211)

Class: Porphyrin-containing compound metabolism

Member: Glutamyl-tRNA reductase, gene hemA (P9211_09941), UniProt A9BAR3, EC 1.2.1.70
  (S)-4-amino-5-oxopentanoate + tRNA(Glu) + NADP(+) = L-glutamyl-tRNA(Glu) + NADPH + H(+) [RHEA:12344]
  Function: Catalyzes the NADPH-dependent reduction of glutamyl-tRNA(Glu) to glutamate 1-semialdehyde (GSA).
  Evidence for the pathway: by sequence model
Member: Porphobilinogen deaminase, gene hemC (P9211_04951), UniProt A9BEB6, EC 2.5.1.61
  4 porphobilinogen + H2O = hydroxymethylbilane + 4 NH4(+) [RHEA:13185]
  Cofactors: dipyrromethane
  Evidence for the pathway: by sequence model
Member: Glutamate-1-semialdehyde 2,1-aminomutase, gene hemL (P9211_04841), UniProt A9BEA5, EC 5.4.3.8
  (S)-4-amino-5-oxopentanoate = 5-aminolevulinate [RHEA:14265]
  Cofactors: pyridoxal 5'-phosphate
  Location: Cytoplasm
  Evidence for the pathway: by sequence model
